MNXR198206: alizarin 2-beta-glucosyltransferase

Reaction: UDP + 1-hydroxy-2-(beta-D-glucosyloxy)-9,10- anthraquinone + H(+) = UDP-alpha-D-glucose + alizarin
Mass and charge balanced.
Compounds:
- UDP (MNXM1102128; chebi:58223), C9H11N2O12P2, charge -3, SMILES O=C1C=CN([C@@H]2O[C@H](COP(=O)([O-])OP(=O)([O-])[O-])[C@@H](O)[C@H]2O)C(=O)N1
- 1-hydroxy-2-(beta-D-glucosyloxy)-9,10- anthraquinone (MNXM1371710; metacycM:1-HYDROXY-2-BETA-D-GLUCOSYLOXY-910-AN), C20H18O9, charge 0, SMILES O=C1C2=C(C=CC=C2)C(=O)C2=C1C=CC(O[C@@H]1[C@@H](O)[C@H](O)[C@@H](CO)O[C@H]1O)=C2O
- H(+) (MNXM1; mnx:PROTON), H, charge 1, SMILES [H+]
- UDP-alpha-D-glucose (MNXM1364019; chebi:58885), C15H22N2O17P2, charge -2, SMILES O=C1C=CN([C@@H]2O[C@H](COP(=O)([O-])OP(=O)([O-])O[C@H]3O[C@H](CO)[C@@H](O)[C@H](O)[C@H]3O)[C@@H](O)[C@H]2O)C(=O)N1
- alizarin (MNXM3899; chebi:16866), C14H8O4, charge 0, SMILES O=C1C2=C(C=CC=C2)C(=O)C2=C1C=CC(O)=C2O
EC numbers: 2.4.1.103 (alizarin 2-beta-glucosyltransferase)

The same reaction in each source database:
- MetaCyc ALIZARIN-2-BETA-GLUCOSYLTRANSFERASE-RXN: UDP-alpha-D-glucose + alizarin => 1-hydroxy-2-(beta-D-glucosyloxy)-9,10- anthraquinone + UDP + H+
